11-deoxycortisol (Homo sapiens): relations recorded in HumanCyc
The pairs below are inferred automatically from reactions and complexes. Any citations are for those, not for the pair itself.

11-deoxycortisol is produced from 17alpha-hydroxyprogesterone [PMID 3038528, 3487786, 16541276, 18381579, 18381580].